MNXR206703: reaction in the MetaNetX namespace

Reaction: acetyl-CoA + 4(S)-hydroxy-dodec-6Z-enoate = 3-oxo-6(S)-hydroxy-tetradec-8Z-enoate + CoA
Mass and charge balanced.
Compounds:
- acetyl-CoA (MNXM1104266; chebi:57288), C23H34N7O17P3S, charge -4, SMILES CC(=O)SCCNC(=O)CCNC(=O)[C@H](O)C(C)(C)COP(=O)([O-])OP(=O)([O-])OC[C@H]1O[C@@H](N2C=NC3=C2N=CN=C3N)[C@H](O)[C@@H]1OP(=O)([O-])[O-]
- 4(S)-hydroxy-dodec-6Z-enoate (MNXM1560382; vmhM:CE5322), C12H21O3, charge -1, SMILES CCCCC/C=C\CC(O)CCC(=O)[O-]
- 3-oxo-6(S)-hydroxy-tetradec-8Z-enoate (MNXM1560381; vmhM:CE5320), C14H23O4, charge -1, SMILES CCCCC/C=C\CC(O)CCC(=O)CC(=O)[O-]
- CoA (MNXM727276; chebi:57287), C21H32N7O16P3S, charge -4, SMILES CC(C)(COP(=O)([O-])OP(=O)([O-])OC[C@H]1O[C@@H](N2C=NC3=C2N=CN=C3N)[C@H](O)[C@@H]1OP(=O)([O-])[O-])[C@@H](O)C(=O)NCCC(=O)NCCS

The same reaction in each source database:
- VMH RE3400M: Coenzyme A + 3-oxo-6(S)-hydroxy-tetradec-8Z-enoate => Acetyl-CoA + 4(S)-hydroxy-dodec-6Z-enoate
